Organism: Pectobacterium carotovorum subsp. carotovorum (strain PC1)

Sub-pathway: (R)-lactate from methylglyoxal
Step 2 of 2: Hydroxyacylglutathione hydrolase, gene gloB (PC1_3138), UniProt C6DC67, EC 3.1.2.6
  an S-(2-hydroxyacyl)glutathione + H2O = a 2-hydroxy carboxylate + glutathione + H(+) [RHEA:21864]
  Cofactors: Zn(2+)
  Evidence for the pathway: by sequence model

Pathway: methylglyoxal degradation (secondary metabolite metabolism) in Pectobacterium carotovorum subsp. carotovorum (strain PC1).
